Pathway figure: Cyclin-Dependent Kinase 5 Regulatory Subunit Associated Protein 3: Potential Functions and Implications for Development and Disease
Paper: Cyclin-Dependent Kinase 5 Regulatory Subunit Associated Protein 3: Potential Functions and Implications for Development and Disease. Linna Sheng, et al. Front Oncol. 2021;11:760429. PMC8551632, F5
Candidate Homo sapiens genes, from OCR of the figure and alias matching: RELA, CTNNB1, VEGFA

Caption: Schematic overview of the signaling pathways regulated by CDK5RAP3. (A) CDK5RAP3 binding to Wip1 promotes its activity and augments its dephosphorylation to downstream substrates. (B) CDK5RAP3 negatively regulates the NF-κB signaling pathway. (C) CDK5RAP3 regulates the Wnt/β-catenin signaling pathway. (D) CDK5RAP3 modulates the AKT/HIF1α/VEGFA signaling pathway. T-shaped arrow indicates inhibition; Standard-shaped arrow denotes promotion.
